Pathway figure: MAPMAN pathway distribution of differentially expressed transcripts of fruit (MFr) vs leaf (LSt) a metabolism overview b regulation overview c cellular response overview d proteasome and autophagy
Paper: RNA-sequencing based gene expression landscape of guava cv. Allahabad Safeda and comparative analysis to colored cultivars. Amandeep Mittal, et al. BMC Genomics. 2020;21:484. PMC7364479, F5

Caption: MAPMAN pathway distribution of differentially expressed transcripts of fruit (MFr) vs leaf (LSt) a metabolism overview b regulation overview c cellular response overview d proteasome and autophagy. Up- and Down- regulated DETs are represented with blue and red squares, respectively with log2 transformed values (scale for b and c is same)
